# DEAD (Asp-Glu-Ala-Asp) box polypeptide 49 (gene DDX49, UniProt A1L507, BMDBP01801)

Organism: Bos taurus
Type: enzyme
General function: Replication, recombination and repair

## Associated metabolites
trans-Aconitic acid